Omegasome
Signalling relations curated in SPIKE. Organism: Homo sapiens.
ER derived structure, site of initiation of isolation membrane

- Downstream: Omegasome activates (+) Isolation Membrane. Isolation Membrane emerges from within the omegasome [Axe 2008, PMID 18725538] [Hayashi-Nishino 2009, PMID 19898463]
- Interacts with: PI3P [PMID 18725538]; ER [PMID 18725538, 19898463]; ZFYVE1 [PMID 18725538, 20639694, 20713597]